Spinal Cord Myelodysplasia
Organism: Homo sapiens
Source: DisGeNet, disease

Members (28):
1. BHMT, CCL2, CECR2, CSF2, CYP1A2, FOLR1, FOLR2, FUZ, GHRL, GLI3, GRHL3, IFNG, INS, MTHFD1, MTHFR, NAT2, NPY1R, PAX3, PRSS8, PYY, RRM1, SKI, SPINT2, TBXT, VANGL1, VANGL2, ZIC2, ZIC5